L-leucine biosynthesis in Vibrio campbellii (strain ATCC BAA-1116)

Class: Amino-acid biosynthesis

Sub-pathway: L-leucine from 3-methyl-2-oxobutanoate
Step 2 of 4: 3-isopropylmalate dehydratase large subunit, gene leuC (VIBHAR_00815), UniProt A7MWC3, EC 4.2.1.33
  (2R,3S)-3-isopropylmalate = (2S)-2-isopropylmalate [RHEA:32287]
  Cofactors: [4Fe-4S] cluster
  Evidence for the pathway: by sequence model
Step 2 of 4: 3-isopropylmalate dehydratase small subunit, gene leuD (VIBHAR_00814), UniProt A7MWB9, EC 4.2.1.33
  (2R,3S)-3-isopropylmalate = (2S)-2-isopropylmalate [RHEA:32287]
  Function: Catalyzes the isomerization between 2-isopropylmalate and 3-isopropylmalate, via the formation of 2-isopropylmaleate.
  Evidence for the pathway: by sequence model
